Pathway figure: Another level of complex-ity: The role of metabolic channeling and metabolons in plant terpenoid metabolism
Paper: Another level of complex-ity: The role of metabolic channeling and metabolons in plant terpenoid metabolism. Michael Gutensohn, et al. Front Plant Sci. 2022;13:954083. PMC9399743, F2

Caption: Engineering approaches utilizing metabolic channeling for improved terpenoid formation. (A) Enzyme fusion strategy: fusion of prenyltransferases (GGPPS, FPPS) with phytoene synthase (PSY) and terpene synthases (epi-aristolochene synthase EAS, amorpha-4,11-diene synthase ADS), respectively, leads to increased substrate (IPP, DMAPP) conversion to product formation. (B) Synthetic scaffold protein strategy: scaffold proteins carry multiple protein-protein interaction domains (GBD, SH3, PDZ) in various ratios (x: y: z) to organize multiple sequential pathway enzymes (e.g., AACT, HMGS, HMGR) tagged with specific small peptide ligands (indicated by a square, triangle and circle) to increase metabolic flux through a pathway. (C) Lipid droplet strategy: engineered cytosolic lipid droplets serve as scaffold to co-localize terpenoid biosynthetic enzymes, e.g., diterpene synthase abietadiene synthase (ABS), cytochrome P450 (CYP), and cytochrome P450 reductase (CPR), that are expressed as fusion constructs with a lipid droplet surface protein (LDSP). It will result in increased production of terpenoid compounds (e.g., diterpenes) and additionally in their sequestration in the engineered lipid droplets.
